Organism: Paramagnetospirillum magneticum (strain ATCC 700264 / AMB-1) (Magnetospirillum magneticum)

Member: Thymidylate synthase, gene thyA (amb1327), UniProt Q2W7P4, EC 2.1.1.45
  dUMP + (6R)-5,10-methylene-5,6,7,8-tetrahydrofolate = 7,8-dihydrofolate + dTMP [RHEA:12104]
  Location: Cytoplasm
  Function: Catalyzes the reductive methylation of 2'-deoxyuridine-5'-monophosphate (dUMP) to 2'-deoxythymidine-5'-monophosphate (dTMP) while utilizing 5,10-methylenetetrahydrofolate (mTHF) as the methyl donor and reductant in the reaction, yielding dihydrofolate (DHF) as a by-product. This enzymatic reaction provides an intracellular de novo source of dTMP, an essential precursor for DNA biosynthesis.
  Evidence for the pathway: by sequence model

Pathway: dTTP biosynthesis (pyrimidine metabolism) in Paramagnetospirillum magneticum (strain ATCC 700264 / AMB-1) (Magnetospirillum magneticum).
